MNXR168977: reaction in the MetaNetX namespace

Reaction: [DsrC protein]-disulfide (MNXM1090352) + hydrogen sulfide (MNXM1366460) = [DsrC protein]-S-sulfanyl-L-cysteine/L-cysteine (MNXM1090354)
Not balanced or not checked.

The same reaction in each source database:
- Rhea 47012: [DsrC protein]-disulfide + hydrogen sulfide + H(+) = [DsrC protein]-S-sulfanyl-L-cysteine/L-cysteine
